Gene-Environment Interactions in Vitamin D Status and Sun Exposure: A Systematic Review with Recommendations for Future Research
Gene-Environment Interactions in Vitamin D Status and Sun Exposure: A Systematic Review with Recommendations for Future Research. Rasha Shraim, et al. Nutrients. 2022 Jul;14(13):2735. PMC9268458, F1

A schematic of the vitamin D metabolic pathway. Vitamin D status is affected by genes such as DHCR7 (7-Dehydrocholesterol Reductase) and GC (Group Component) as well as environmental and personal factors such as climate, clothing, and supplement use. 25(OH)D: 25-hydroxyvitamin D; 1,25(OH)2D: 1,25-dihydroxyvitamin D; UVB: ultraviolet B radiation; VDR: vitamin D receptor.

Automatic matches of the figure's words to Homo sapiens gene names (unchecked): DHCR7, VDR, GC, CYP2R1
